MNXR162750: Transport of Sphingomyelin (D18:1/23:0), Active

Reaction: H(+) [side 1] + ADP [side 1] + Sm (D18:1/23:0), Sphingomyelin [side 2] + phosphate [side 1] = ATP [side 1] + Sm (D18:1/23:0), Sphingomyelin [side 1] + H2O [side 1]
Mass and charge balanced. Transport between compartments.
Compounds:
- H(+) (MNXM1; mnx:PROTON), H, charge 1, SMILES [H+]
- ADP (MNXM40333; chebi:456216), C10H12N5O10P2, charge -3, SMILES NC1=NC=NC2=C1N=CN2[C@@H]1O[C@H](COP(=O)([O-])OP(=O)([O-])[O-])[C@@H](O)[C@H]1O
- Sm (D18:1/23:0), Sphingomyelin (MNXM744899; biggM:sphmyln18123_hs), C46H94N2O6P, charge 1, SMILES CCCCCCCCCCCCC/C=C/C(O)C(COP(=O)(O)OCC[N+](C)(C)C)NC(=O)CCCCCCCCCCCCCCCCCCCCCC
- phosphate (MNXM9; chebi:43474), HO4P, charge -2, SMILES [H]OP(=O)([O-])[O-]
- ATP (MNXM3; chebi:30616), C10H12N5O13P3, charge -4, SMILES NC1=NC=NC2=C1N=CN2[C@@H]1O[C@H](COP(=O)([O-])OP(=O)([O-])OP(=O)([O-])[O-])[C@@H](O)[C@H]1O
- H2O (WATER; mnx:WATER), H2O, charge 0, SMILES [H]O[H]

The same reaction in each source database:
- BiGG SPHMYLN18123_hs_ATPt (Transport of Sphingomyelin (D18:1/23:0), Active): ADP C10H12N5O10P2 [cytosol] + H+ [cytosol] + Phosphate [cytosol] + Sm (D18:1/23:0), Sphingomyelin [extracellular] = ATP C10H12N5O13P3 [cytosol] + H2O H2O [cytosol] + Sm (D18:1/23:0), Sphingomyelin [cytosol]
